# nep1

Organism: Schizosaccharomyces pombe
Source: Gene Ontology annotations (PomBase)

Targets (4):
- cul1 (SPAC17G6.12), cullin 1: target of deNEDDylase activity, mutant phenotype, PMID 15769255
- cul3 (SPAC24H6.03), cullin 3: target of deNEDDylase activity, mutant phenotype, PMID 15769255
- cul4 (SPAC3A11.08), CLRC complex subunit, cullin 4: target of deNEDDylase activity, mutant phenotype, PMID 15769255
- ned8 (SPBC12D12.08c), ubiquitin-like protein modifier for cullin Ned8: target of deNEDDylase activity, direct assay, during or as part of protein deneddylation, PMID 23496905

Regulator gene: SPBC17D11.01, NEDD8 protease Nep1
